Regulon: LexA regulon
Organism: Loktanella vestfoldensis SKA53
Source: RegPrecise 3
Regulator type: Transcription factor
Regulation mode: repressor
Size: 11 genes in 7 operons
Method: comparative genomics reconstruction; positions are relative to the first gene's start codon
Biological process: SOS response
Effector: DNA damage
Regulator family: LexA
Regulator locus tag: SKA53_02996
Regulog: LexA - Rhodobacterales

Regulated operons:
- uvrD. Site: GAACGGAAGTAGAAC at -55 (score 0.8). Genes: uvrD (SKA53_07341): ATP-dependent DNA helicase II.
- imuA-imuB-dnaE2. Site: GAACAAAGCATGAAC at -59 (score 1). Genes: imuA (SKA53_09714): Predicted RecA/RadA recombinase; imuB (SKA53_09709): DNA polymerase-like protein PA0670; dnaE2 (SKA53_09704): DNA polymerase III alpha subunit (EC 2.7.7.7).
- lexA. Sites: ACACAAAAGGGGAAC at -54 (score -0.4); GAACATAAGCAAAAC at -32 (score 0). Genes: lexA (SKA53_02996): SOS-response repressor and protease LexA (EC 3.4.21.88).
- ruvC-ruvA-ruvB. Site: GTTCGCCTTTTGTGC at -49 (score 5.3). Genes: ruvC (SKA53_08611): Crossover junction endodeoxyribonuclease RuvC (EC 3.1.22.4); ruvA (SKA53_08606): Holliday junction DNA helicase RuvA; ruvB (SKA53_08601): Holliday junction DNA helicase RuvB.
- uvrA. Site: GTTCTATGAATGTTC at -78 (score 4.1). Genes: uvrA (SKA53_02831): Excinuclease ABC subunit A.
- recA. Sites: GTTCATGTTTTGATC at -91 (score 4.9); GAACATAAGGCGAAC at -64 (score 1.3). Genes: recA (SKA53_03339): Recombinase A.
- PF06319. Site: GTTCACCTATTGTTC at -26 (score 5). Genes: PF06319 (SKA53_02001): Transcription elongation factor.
